Relations of Homo sapiens ZNF793 in Comparative Toxicogenomics Database, through Pathway Commons

ZNF793 is affected by 17beta-estradiol [PMID 22574217]; N,N-diethyl-m-toluamide [PMID 27091632]; aflatoxin B1 [PMID 30157460]; benzo[a]pyrene [PMID 27901495]; fipronil [PMID 27091632]; lead(0) [PMID 19921347]; sunitinib [PMID 31533062]; valproic acid [PMID 28001369].